Drug: Quinupristin (JAN/USAN/INN)
KEGG drug D00852

Properties:
  Formula: C53H67N9O10S
  Exact mass: 1021.4732
  Mol weight: 1022.22

Efficacy:
  Antibacterial

Targets:
  50S ribosomal subunit

Classification:
  Antimicrobials > Antibacterials > Protein biosynthesis inhibitor > Streptogramin

Comment:
  Streptogramin
  Same as: C08032

Cross-references:
  CAS: 120138-50-3
  PubChem: 7847917
  LigandBox: D00852
  NIKKAJI: J492.986A
